Folate Metabolism

Organism: Mycoplasma genitalium G37
Source: MgenCyc 16.0

Identifier: FOLATE_METABOLISM
Pathway class: Pathway

Steps:
1. 5,10-Methylenetetrahydrofolate [c] + nicotinamide adenine dinucleotide phosphate, oxidized [c] <=> 2 hydrogen ion [c] + 5,10-methyltetrahydrofolate [c] + nicotinamide adenine dinucleotide phosphate, reduced [c] (EC 1.5.1.5; FolD1)
   enzyme: methylenetetrahydrofolate dehydrogenase (NADP), encoded by methylenetetrahydrofolate dehydrogenase/methylenetetrahydrofolate cyclohydrolase (MG_013); located in c
2. water [c] + 5,10-methyltetrahydrofolate [c] <=> 10-formyl-tetrahydrofolate [c] + hydrogen ion [c] (EC 3.5.4.9; FolD2)
   enzyme: methenyltetrahydrofolate cyclohydrolase, encoded by methylenetetrahydrofolate dehydrogenase/methylenetetrahydrofolate cyclohydrolase (MG_013); located in c
3. ATP [c] + 10-formyl-tetrahydrofolate [c] + 3 hydrogen ion [c] <=> ADP [c] + 5,10-Methylenetetrahydrofolate [c] + phosphate [c] (EC 6.3.3.2; FthC)
   enzyme: methylenetetrahydrofolate cyclohydrase, encoded by 5-formyltetrahydrofolate cyclo-ligase, putative (MG_245); located in c
4. ATP [c] + Formate [c] + 5,6,7,8-Tetrahydrofolate [c] => ADP [c] + 10-formyl-tetrahydrofolate [c] + phosphate [c] (EC 6.3.4.3; FTHFS)
   enzyme: formate-tetrahydrofolate ligase, encoded by methylenetetrahydrofolate dehydrogenase/methylenetetrahydrofolate cyclohydrolase (MG_013); located in c
5. 5,10-Methylenetetrahydrofolate [c] + nicotinamide adenine dinucleotide, reduced [c] => 5-Methyltetrahydrofolate [c] + nicotinamide adenine dinucleotide, oxidized [c] (EC 1.5.1.15; MetF)
   enzyme: 5,10-methylenetetrahydrofolate reductase (NADH), encoded by dihydrofolate reductase (MG_228); located in c

Genes (3): methylenetetrahydrofolate dehydrogenase/methylenetetrahydrofolate cyclohydrolase, 5-formyltetrahydrofolate cyclo-ligase, putative, dihydrofolate reductase
